# 2-oxoglutaric acid
Type: small molecule
Organism: Homo sapiens
Identifier: CHEBI:30915

Targets:
1. 2-oxoglutaric acid (small molecule) up-regulates the activity of OXGR1 by chemical activation. PMID 31160049